A KEGG ortholog group

Reactions catalysed:
  N6,N6,N6-Trimethyl-L-lysine + 2-Oxoglutarate + Oxygen <=> (3S)-3-Hydroxy-N6,N6,N6-trimethyl-L-lysine + Succinate + CO2 (R03451)

Pathways:
  Lysine degradation (map00310)
  Metabolic pathways (map01100)

Diseases:
  Autism (H02111)

Functional classification:
  Enzymes > 1. Oxidoreductases > 1.14  Acting on paired donors, with incorporation or reduction of molecular oxygen > 1.14.11  With 2-oxoglutarate as one donor, and incorporation of one atom of oxygen into each donor > 1.14.11.8  this ortholog

This ortholog is trimethyllysine dioxygenase.
KEGG ortholog K00474
Symbol: TMLHE
EC: 1.14.11.8

Genes in model organisms:
  Homo sapiens (human): TMLHE
  Mus musculus (house mouse): Tmlhe
  Rattus norvegicus (rat): Tmlhe
  Danio rerio (zebrafish): tmlhe

Cross-references:
  GO: 0050353

References:
  Vaz FM et al. Molecular and Biochemical Characterization of Rat epsilon -N-Trimethyllysine Hydroxylase, the First Enzyme of Carnitine Biosynthesis. J Biol Chem 276:33512-7 (2001) doi:10.1074/jbc.M105929200
